Regulated entity: CHEK1
Type: protein
Organism: Homo sapiens
Identifier: O14757
Protein name: Serine/threonine-protein kinase Chk1

Curated causal relations that act on it:
DNA_damage (stimulus) up-regulates CHEK1 (indirect).
  Evidence (PMID 26527132; Homo sapiens): Checkpoint kinase 1 (CHK1) is a key component of the ATR-dependent DNA damage response pathway that protects cells from RS by preventing replication fork collapse and activating homologous DNA repair.

MUTYH (Adenine DNA glycosylase) up-regulates CHEK1 (indirect).
  Evidence (PMID 21615992; Homo sapiens): Hmyh is involved in the activation mechanism of chk1 upon dna damage, but not in stability or inactivation.

SETMAR (Histone-lysine N-methyltransferase SETMAR) stabilizes CHEK1 (indirect).
  Evidence (PMID 25024738; Homo sapiens, HEK-293 cell): We previously found that Chk1 phosphorylation of Metnase on S495 enhanced its DNA DSB repair activity but decreased its ability to re-start stalled replication forks. Here we show that phosphorylated Metnase feeds back to increase the half-life of Chk1. Chk1 half-life is regulated by DDB1 targeting it to Cul4A for ubiquitination and destruction. Metnase decreases Chk1 interaction with DDB1, and decreases Chk1 ubiquitination. Phosphorylated Chk1 phosphorylates S495 of Metnase. Phosphorylated Metnase decreases the interaction of DDB1 with Chk1, reducing Chk1 targeting to the Cul4a E3 ubiquitin ligase, increasing Chk1 stability.

CLSPN (Claspin) up-regulates CHEK1 by binding.
  Evidence (PMID 11090622; Homo sapiens): Binding of claspin to xchk1 is highly elevated in the presence of dna templates that trigger a checkpoint arrest of the cell cycle in xenopus egg extracts

TIMELESS (Protein timeless homolog) up-regulates the activity of CHEK1 by binding.
  Evidence (PMID 23418588; Chlorocebus aethiops): We performed a detailed molecular characterization of TIM interactions with the core clock protein CRY1 and the DNA damage signal transducer CHK1, and found that the N-terminus of TIM is required for association with both proteins, as well as for homodimerization.

ATM (Serine-protein kinase ATM) up-regulates CHEK1 by phosphorylation at Ser317 (ENVKYSSsQPEPRTG), Ser345 (LVQGISFsQPTCPDH).
  Evidence (PMID 20068082; Homo sapiens): Atr (predominantly) or atm (to a lesser extent) phosphorylates chk1 at ser317/345, directly leading to activation.

ATR (Serine/threonine-protein kinase ATR) up-regulates CHEK1 by phosphorylation at Ser345 (LVQGISFsQPTCPDH), Ser317 (ENVKYSSsQPEPRTG).
  Evidence (PMID 15775976; Homo sapiens): Atr activation typically leads to chk1 phosphorylation and activation. In response to genotoxic stress, chk1 is phosphorylated on serines 317 (s317) and 345 (s345) by the ataxia-telangiectasia-related (atr) protein kinase.

CDK1 (Cyclin-dependent kinase 1) up-regulates CHEK1 by phosphorylation at Ser286 (TSGGVSEsPSGFSKH), Ser301 (IQSNLDFsPVNSASS).
  Evidence (PMID 21765472; Homo sapiens): Chk1 itself is also subject to cdk-mediated phosphorylation at serines 286 and 301 (s286 and 301). We show that chk1 s301 phosphorylation increases as cells progress through s and g2 and that both cdk1 and cdk2 are likely to contribute to this modification in vivo. We also find that substitution of s286 and s301 with non-phosphorylatable alanine residues strongly attenuates dna damage-induced chk1 activation and g2 checkpoint proficiency

CDK2 (Cyclin-dependent kinase 2) up-regulates CHEK1 by phosphorylation at Ser301 (IQSNLDFsPVNSASS), Ser286 (TSGGVSEsPSGFSKH).
  Evidence (PMID 21765472; Homo sapiens): Chk1 itself is also subject to cdk-mediated phosphorylation at serines 286 and 301 (s286 and 301). We show that chk1 s301 phosphorylation increases as cells progress through s and g2 and that both cdk1 and cdk2 are likely to contribute to this modification in vivo. We also find that substitution of s286 and s301 with non-phosphorylatable alanine residues strongly attenuates dna damage-induced chk1 activation and g2 checkpoint proficiency

CHEK1 (Serine/threonine-protein kinase Chk1) up-regulates the activity of CHEK1 by phosphorylation at Ser296 (GFSKHIQsNLDFSPV).
  Evidence (PMID 23068608; Homo sapiens, U2-OS cell): TheSer296autophosphorylation ofCHK1is mainly regulated by an intramolecular mechanism in response to DNA damage.
  Evidence (PMID 15707391; Xenopus laevis): This suggests that Ser296 is probably one of the sites autophosphorylated when Chk1 is fully activated [21], despite the sequence surrounding Ser296 (FSKHIQS296NL) being only weakly related to the optimal Chk1-recognition motif (M/I/L/V)-X-(R/K)-X-X-(S/T), where (S/T) is the phosphorylated residue

MAPK7 (Mitogen-activated protein kinase 7) up-regulates the activity of CHEK1 by phosphorylation.
  Evidence (PMID 30804322; Homo sapiens): Moreover, we demonstrate that ERK5 facilitates Chk1 phosphorylation induced by IR. Since we have found that ERK5 was able to accelerate the phosphorylation and activation of IR-induced Chk1, therapeutic targeting of Chk1 in NSCLC cells with high ERK5 expression might be an effective strategy for overcoming radioresistance.

MEK1/2 (protein family: MAP2K2, MAP2K1) increases the expression of CHEK1 by transcriptional regulation (indirect).
  Evidence (PMID 28138032; Homo sapiens): Mechanistically, Ras-MEK signaling drives Chk1 expression and promotes cancer cell growth that produces genotoxic stress that requires Chk1 to mediate a response to the consequent DNA damage. Reciprocally, Chk1 engages a negative feedback loop to prevent hyperactivation of Ras-MEK signaling, thereby limiting DNA damage. Ras–MEK signaling transcriptionally activates Chk1, which appears to sustain cancer cell growth by maintaining DNA damage levels below a threshold that would otherwise drive apoptosis.

GSK3B (Glycogen synthase kinase-3 beta) down-regulates the activity of CHEK1 (indirect).
  Evidence (PMID 24260231; Mus musculus): Involvement of GSK3 Inhibition by the PI3K/Akt Pathway in Regulation of Etoposide-induced Chk1 Activation. GSK3ß regulates etoposide-induced Chk1 activation. GSK3 inhibitors, including LiCl and SB216763, restored the sustained Chk1 activation and mitigated apoptosis in cells treated with etoposide and the inhibitors for aberrant kinases, PI3K, or Akt. Thus, proteasomal degradation of Chk1 as well as GSK3 activation may be involved in negative regulation of etoposide-induced Chk1 by imatinib in these cells.

FBXO6 (F-box only protein 6) destabilizes CHEK1 by binding.
  Evidence (PMID 19716789; Homo sapiens, HEK-293 cell): Here, we report that DNA damage not only activates Chk1, but also exposes a degron-like region at the carboxyl terminus of Chk1 to an Fbx6-containing SCF (Skp1-Cul1-F box) E3 ligase, which mediates the ubiquitination and degradation of Chk1 and, in turn, terminates the checkpoint.

1-[5-bromo-4-methyl-2-[[(2S)-2-morpholinyl]methoxy]phenyl]-3-(5-methyl-2-pyrazinyl)urea (chemical) down-regulates CHEK1 by chemical inhibition.
  Evidence (Other; Homo sapiens; Selleck)

3-(carbamoylamino)-5-(3-fluorophenyl)-N-[(3S)-3-piperidinyl]-2-thiophenecarboxamide (chemical) down-regulates CHEK1 by chemical inhibition.
  Evidence (Other; Homo sapiens; Selleck)

6-bromo-3-(1-methyl-4-pyrazolyl)-5-(3-piperidinyl)-7-pyrazolo[1,5-a]pyrimidinamine (chemical) down-regulates CHEK1 by chemical inhibition.
  Evidence (Other; Homo sapiens; Selleck)

7-Hydroxystaurosporine (chemical) down-regulates CHEK1 by chemical inhibition.
  Evidence (PMID 20068082; Homo sapiens): The clinical use of ucn-01, the first chk1 inhibitor evaluated in humans, is limited by its prolonged plasma half-life due to extensive plasma binding to alfa1 acidic glycoprotein

CHIR-124 (chemical) down-regulates CHEK1 by chemical inhibition.
  Evidence (Other; Homo sapiens; Selleck)

LY2603618 (chemical) down-regulates the activity of CHEK1 by chemical inhibition.
  Evidence (PMID 33261142; Homo sapiens): Here, using a panel of basal-like cancer cell lines, we explored the synergistic interactions of CHK1 inhibitors (rabusertib and SAR020106) with approved therapies in breast cancer and evaluated their potential to overcome resistance.

SCHEMBL14517914 (chemical) down-regulates CHEK1 by chemical inhibition.
  Evidence (PMID 20068082; Homo sapiens): Xl844 (exelixis) a potent atp-competitive inhibitor of chk1 (ki, 2.2nm) and chk2 (ki, 0.07nm).

PPM1D (Protein phosphatase 1D) down-regulates CHEK1 by dephosphorylation at Ser345 (LVQGISFsQPTCPDH).
  Evidence (PMID 15870257; Homo sapiens): Ppm1d dephosphorylates chk1 phospho-ser 345

PPM1D (Protein phosphatase 1D) down-regulates the activity of CHEK1 by dephosphorylation at Ser345 (LVQGISFsQPTCPDH).
  Evidence (PMID 18265945; Homo sapiens): Because Chk1 phosphorylates and activates p53, the inhibition of Chk1 by Wip1 also places Wip1 in a negative feedback regulatory loop for p53 . In vitro phosphatase assays showed that Wip1 dephosphorylated Chk1 at Ser345, but not Ser317.
  Evidence (PMID 15870257; Homo sapiens): Here we show that the oncogenic p53-induced serine/threonine phosphatase, PPM1D (or Wip1), dephosphorylates two ATM/ATR targets, Chk1 and p53. PPM1D binds Chk1 and dephosphorylates the ATR-targeted phospho-Ser 345, leading to decreased Chk1 kinase activity.

PPM1F (Protein phosphatase 1F) down-regulates the activity of CHEK1 by dephosphorylation at Ser345 (LVQGISFsQPTCPDH), Ser317 (ENVKYSSsQPEPRTG).
  Evidence (PMID 31944151; Homo sapiens): As a result, inactivation of Chk1 by POPX2 leads to impaired G1S checkpoint activation and cells are able to proceed from G1 to S phase despite DNA damage. We also determined that POPX2 can dephosphorylate Chk1Ser317 and -Ser345 and is a potential regulator of Chk1 function in the cell.

PPP2CA (Serine/threonine-protein phosphatase 2A catalytic subunit alpha isoform) down-regulates the activity of CHEK1 by dephosphorylation at Ser345 (LVQGISFsQPTCPDH), Ser317 (ENVKYSSsQPEPRTG).
  Evidence (PMID 17015476; Homo sapiens): Phosphorylation of Chk1 by ATR is antagonized by a Chk1-regulated protein phosphatase 2A circuit In response to genotoxic stress, Chk1 is phosphorylated on serines 317 (S317) and 345 (S345) by the ataxia-telangiectasia-related (ATR) protein kinase. Phosphorylation of Chk1 on these C-terminal serine residues is used as an indicator of Chk1 activation in vivo.

PPP2CB (Serine/threonine-protein phosphatase 2A catalytic subunit beta isoform) down-regulates the activity of CHEK1 by dephosphorylation at Ser317 (ENVKYSSsQPEPRTG), Ser345 (LVQGISFsQPTCPDH).
  Evidence (PMID 17015476; Homo sapiens): Phosphorylation of Chk1 by ATR is antagonized by a Chk1-regulated protein phosphatase 2A circuit In response to genotoxic stress, Chk1 is phosphorylated on serines 317 (S317) and 345 (S345) by the ataxia-telangiectasia-related (ATR) protein kinase. Phosphorylation of Chk1 on these C-terminal serine residues is used as an indicator of Chk1 activation in vivo.

AKT (protein family: AKT1, AKT2, AKT3) down-regulates CHEK1 by phosphorylation at Ser280 (AKRPRVTsGGVSESP).
  Evidence (PMID 15107605; Homo sapiens): The chk1 protein phosphorylated by pkb on serine 280 does not enter into protein complexes after replication arrest. Moreover, chk1 phosphorylated by pkb fails to undergo activating phosphorylation on serine 345 by atm/atr. Phosphorylation by atm/atr and association with other checkpoint proteins are essential steps in activation of chk1.

AKT1 (RAC-alpha serine/threonine-protein kinase) down-regulates CHEK1 by phosphorylation at Ser280 (AKRPRVTsGGVSESP).
  Evidence (PMID 15107605; Homo sapiens): The chk1 protein phosphorylated by pkb on serine 280 does not enter into protein complexes after replication arrest. Moreover, chk1 phosphorylated by pkb fails to undergo activating phosphorylation on serine 345 by atm/atr. Phosphorylation by atm/atr and association with other checkpoint proteins are essential steps in activation of chk1.

Cullin 1-RBX1-Skp1 (complex: RBX1, SKP1, CUL1) destabilizes CHEK1 by polyubiquitination.
  Evidence (PMID 19716789; Homo sapiens, HEK-293 cell): Here, we report that DNA damage not only activates Chk1, but also exposes a degron-like region at the carboxyl terminus of Chk1 to an Fbx6-containing SCF (Skp1-Cul1-F box) E3 ligase, which mediates the ubiquitination and degradation of Chk1 and, in turn, terminates the checkpoint.

HUWE1 (E3 ubiquitin-protein ligase HUWE1) destabilizes CHEK1 by ubiquitination.
  Evidence (PMID 31713291; Homo sapiens): Taken together, these results are consistent with our hypothesis that HUWE1 directly poly-ubiquitinates and targets Chk1 to the proteasome.